2-deoxy-D-ribose 5-phosphate (Saccharomyces cerevisiae): relations recorded in KEGG
These relations were computed from reaction records, so a cited paper may support only one of the underlying steps.

2-deoxy-D-ribose 5-phosphate is produced from Thyminose.
2-deoxy-D-ribose 5-phosphate is used to produce ATP; Thyminose.
2-deoxy-D-ribose 5-phosphate reacts with ADP.